ZKSCAN4: pathway-derived functional interactions
Reactome functional interaction network. Organism: Homo sapiens.

- ZKSCAN4 is acted on by [expression control] GABPA, SP2.